# Short chain dehydrogenase/reductase family 42E member 1 (gene SDR42E1, UniProt Q32L94, BMDBP01028)

Organism: Bos taurus
Type: enzyme
EC: 1.1.1.-
General function: Cell wall/membrane/envelope biogenesis

## Associated metabolites
NAD